iECW_1372: Methionine Metabolism
Organism: Escherichia coli W
14 reactions and 13 genes.

- S-Adenosyl-L-homocysteine + H2O => Adenine + S-Ribosyl-L-homocysteine in the cytosol. S-adenosylhomocysteine nucleosidase (EC 3.2.2.9), encoded by mtn [ECW_m0156].
- S-Ribosyl-L-homocysteine => 4,5-dihydroxy-2,3-pentanedione + L-Homocysteine in the cytosol. S-ribosylhomocysteine cleavage enzyme (EC 4.4.1.21), encoded by luxS [ECW_m2885].
- 4,5-dihydroxy-2,3-pentanedione => (2R,4S)-2-methyl-2,4-dihydroxydihydrofuran-3-one in the cytosol. 4,5-dihydroxy-2,3-pentanedione cyclization (spontaneous), spontaneous (no gene).
- H2O + (2R,4S)-2-methyl-2,4-dihydroxydihydrofuran-3-one => (2R,4S)-2-methyl-2,3,3,4-tetrahydroxytetrahydrofuran in the cytosol. (2R,4S)-2-methyl-2,3,3,4-tetrahydroxytetrahydrofuran synthesis (spontaneous), spontaneous (no gene).
- 4,5-dihydroxy-2,3-pentanedione => H2O + 4-hydroxy-5-methyl-3(2H)-furanone in the cytosol. 4,5-dihydroxy-2,3-pentanedione cyclization (spontaneous), spontaneous (no gene).
- 5-Methyltetrahydrofolate + L-Homocysteine => H+ + L-Methionine + 5,6,7,8-Tetrahydrofolate in the cytosol. Methionine synthase (EC 2.1.1.13), encoded by metH [ECW_m4378] or metE [ECW_m4131].
- ATP + H2O + L-Methionine => S-Adenosyl-L-methionine + Phosphate + Diphosphate in the cytosol. Methionine adenosyltransferase (EC 2.5.1.6), encoded by metK [ECW_m3200].
- Hydrogen peroxide + L-Methionine => H2O + L-Methionine Sulfoxide in the cytosol. Methionine oxidation (spontaneous), spontaneous (no gene).
- L-Methionine Sulfoxide + Reduced thioredoxin => H2O + L-Methionine + Oxidized thioredoxin in the cytosol. L-methionine-S-oxide reductase (EC 1.8.4.14, 1.8.4.13), encoded by (msrA [ECW_m4582] and trxC [ECW_m2811]) or (msrA [ECW_m4582] and trxA [ECW_m4079]).
- Hydrogen peroxide + L-Methionine => H2O + L-methionine-R-sulfoxide in the cytosol. Methionine oxidation 2 (spontaneous), spontaneous (no gene).
- L-methionine-R-sulfoxide + Reduced thioredoxin => H2O + L-Methionine + Oxidized thioredoxin in the cytosol. L-methionine-R-sulfoxide reductase (EC 1.8.4.14), encoded by (msrB [ECW_m1947] and trxC [ECW_m2811]) or (msrB [ECW_m1947] and trxA [ECW_m4079]).
- L-Homoserine + Succinyl-CoA => CoA + O-Succinyl-L-homoserine in the cytosol. Homoserine O-succinyltransferase (EC 2.3.1.46), encoded by metA [ECW_m4372].
- L-Cysteine + O-Succinyl-L-homoserine => L-Cystathionine + H+ + Succinate in the cytosol. O-succinylhomoserine lyase (L-cysteine) (EC 2.5.1.48), encoded by metB [ECW_m4296].
- L-Cystathionine + H2O => L-Homocysteine + Ammonium + Pyruvate in the cytosol. Cystathionine b-lyase (EC 4.4.1.8), encoded by malY [ECW_m1788] or metC [ECW_m3279].